Possible Homo sapiens genes, matched automatically to the figure's text: AKT1, AKT3, SRC, AKT2, FLT4, POSTN, VEGFC, NCOA1

Caption: Periostin expression is upregulated in cancer cells. Periostin in turn upregulates VEGF-C expression in cancer cells. Periostin secreted from the cancer cells promotes migration and tube formation of lymphatic endothelial cells through the activation of Src and Akt. Src may activate VEGFR-2 and VEGFR-3 –. Moreover, Secreted VEGF-C from cancer cells also promotes migration and tube formation of lymphatic endothelial cells. Thus, in addition to activation of VEGF-C signaling pathway, periostin-integrin interaction may trigger the intracellular signaling and activation of certain genes that are involved in tube formation and migration of lymphatic endothelial cells through Src and Akt activation.
Paper: Periostin Directly and Indirectly Promotes Tumor Lymphangiogenesis of Head and Neck Cancer. Yasusei Kudo, et al. PLoS One. 2012;7(8):e44488. PMC3431354, Figure 7
Pathway figure: Periostin Directly and Indirectly Promotes Tumor Lymphangiogenesis of Head and Neck Cancer
